carbamoyl-phosphate synthase / aspartate carbamoyltransferase
KEGG ortholog K11541
Symbol: URA2
EC: 6.3.5.5, 2.1.3.2

## Reactions catalysed
  L-Glutamine + H2O <=> L-Glutamate + Ammonia (R00256)
  2 ATP + L-Glutamine + HCO3- + H2O <=> 2 ADP + Orthophosphate + L-Glutamate + Carbamoyl phosphate (R00575)
  ATP + Carbamate <=> ADP + Carbamoyl phosphate (R01395)
  Carbamoyl phosphate + L-Aspartate <=> Orthophosphate + N-Carbamoyl-L-aspartate (R01397)
  ATP + HCO3- <=> ADP + Carboxyphosphate (R10948)
  Ammonia + Carboxyphosphate <=> Carbamate + Orthophosphate (R10949)

## Pathways
  Arginine biosynthesis (map00220)
  Pyrimidine metabolism (map00240)
  Alanine, aspartate and glutamate metabolism (map00250)
  Metabolic pathways (map01100)
  Biosynthesis of secondary metabolites (map01110)
  Biosynthesis of cofactors (map01240)

## Modules
  De novo pyrimidine biosynthesis, glutamine (+ PRPP) => UMP (M00051)

## Functional classification
  Enzymes > 2. Transferases > 2.1  Transferring one-carbon groups > 2.1.3  Carboxy- and carbamoyltransferases > 2.1.3.2  aspartate carbamoyltransferase
  Enzymes > 6. Ligases > 6.3  Forming carbon-nitrogen bonds > 6.3.5  Carbon-nitrogen ligases with glutamine as amido-N-donor > 6.3.5.5  carbamoyl-phosphate synthase (glutamine-hydrolysing)

## Genes in model organisms
  Saccharomyces cerevisiae (budding yeast): URA2
  Schizosaccharomyces pombe (fission yeast): ura1

## Cross-references
  GO: 0004088 0004070

## References
  Souciet JL et al. Organization of the yeast URA2 gene: identification of a defective dihydroorotase-like domain in the multifunctional carbamoylphosphate synthetase-aspartate transcarbamylase complex. Gene 79:59-70 (1989) PMID:2570735
